Pathway figure: Cancer–immunity cycle
Paper: Functional genomics: paving the way for more successful cancer immunotherapy. Reham Ajina, et al. Brief Funct Genomics. 2019 Mar;18(2):86-98. PMC6430032, F2

Caption: Cancer–immunity cycle. When tumor-infiltrating APCs recognize tumor antigens, they get activated and thus migrate to secondary lymphoid organs. There, the APC interacts and promotes the priming and activation of antigen-specific-naïve T cells. Then, these active T cells, when infiltrated to the tumors through blood vessels, can recognize tumor antigens and thus kill the antigen-expressing cancer cells. Cytotoxic T cells kill their targets via either the death receptor pathway or the granule exocytosis pathway. ER = endoplasmic reticulum; APC = antigen presenting cell; MHC = major histocompatibility complex molecule; TCR = T cell receptor; TAP = transporter associated with antigen processing.
